Pectins (part 8 of 10)
Mus musculus, Comparative Toxicogenomics Database, MeSH D010368

- [perfluorooctane sulfonic acid co-treated with Pectins] results in increased expression of RETSAT mRNA (PMID 36331819)
- [perfluorooctane sulfonic acid co-treated with Pectins] results in increased expression of REXO2 mRNA (PMID 36331819)
- [perfluorooctane sulfonic acid co-treated with Pectins] results in increased expression of RFESD mRNA (PMID 36331819)
- [perfluorooctane sulfonic acid co-treated with Pectins] results in decreased expression of RFXAP mRNA (PMID 36331819)
- [perfluorooctane sulfonic acid co-treated with Pectins] results in decreased expression of RGP1 mRNA (PMID 36331819)
- [perfluorooctane sulfonic acid co-treated with Pectins] results in decreased expression of RGS12 mRNA (PMID 36331819)
- [perfluorooctane sulfonic acid co-treated with Pectins] results in increased expression of RHBG mRNA (PMID 36331819)
- [perfluorooctane sulfonic acid co-treated with Pectins] results in increased expression of RHOD mRNA (PMID 36331819)
- [perfluorooctane sulfonic acid co-treated with Pectins] results in increased expression of RHOQ mRNA (PMID 36331819)
- [perfluorooctane sulfonic acid co-treated with Pectins] results in increased expression of RILPL2 mRNA (PMID 36331819)
- [perfluorooctane sulfonic acid co-treated with Pectins] results in increased expression of RIOK2 mRNA (PMID 36331819)
- [perfluorooctane sulfonic acid co-treated with Pectins] results in increased expression of RIT1 mRNA (PMID 36331819)
- [perfluorooctane sulfonic acid co-treated with Pectins] results in decreased expression of RMDN2 mRNA (PMID 36331819)
- [perfluorooctane sulfonic acid co-treated with Pectins] results in increased expression of RNASE13 mRNA (PMID 36331819)
- [perfluorooctane sulfonic acid co-treated with Pectins] results in decreased expression of RNASE4 mRNA (PMID 36331819)
- [perfluorooctane sulfonic acid co-treated with Pectins] results in increased expression of RNF11 mRNA (PMID 36331819)
- [perfluorooctane sulfonic acid co-treated with Pectins] results in increased expression of RNF135 mRNA (PMID 36331819)
- [perfluorooctane sulfonic acid co-treated with Pectins] results in decreased expression of RNF144B mRNA (PMID 36331819)
- [perfluorooctane sulfonic acid co-treated with Pectins] results in increased expression of RNF145 mRNA (PMID 36331819)
- [perfluorooctane sulfonic acid co-treated with Pectins] results in decreased expression of RNF169 mRNA (PMID 36331819)
- [perfluorooctane sulfonic acid co-treated with Pectins] results in increased expression of RNF181 mRNA (PMID 36331819)
- [perfluorooctane sulfonic acid co-treated with Pectins] results in decreased expression of RNF213 mRNA (PMID 36331819)
- [perfluorooctane sulfonic acid co-treated with Pectins] results in decreased expression of RNF217 mRNA (PMID 36331819)
- [perfluorooctane sulfonic acid co-treated with Pectins] results in increased expression of RNPEPL1 mRNA (PMID 36331819)
- [perfluorooctane sulfonic acid co-treated with Pectins] results in increased expression of ROBO1 mRNA (PMID 36331819)
- [perfluorooctane sulfonic acid co-treated with Pectins] results in increased expression of ROGDI mRNA (PMID 36331819)
- [perfluorooctane sulfonic acid co-treated with Pectins] results in increased expression of RORC mRNA (PMID 36331819)
- [perfluorooctane sulfonic acid co-treated with Pectins] results in increased expression of RPAP2 mRNA (PMID 36331819)
- [perfluorooctane sulfonic acid co-treated with Pectins] results in increased expression of RPGR mRNA (PMID 36331819)
- [perfluorooctane sulfonic acid co-treated with Pectins] results in increased expression of RPL10 mRNA (PMID 36331819)
- [perfluorooctane sulfonic acid co-treated with Pectins] results in increased expression of RPL10A mRNA (PMID 36331819)
- [perfluorooctane sulfonic acid co-treated with Pectins] results in increased expression of RPL11 mRNA (PMID 36331819)
- [perfluorooctane sulfonic acid co-treated with Pectins] results in increased expression of RPL12 mRNA (PMID 36331819)
- [perfluorooctane sulfonic acid co-treated with Pectins] results in increased expression of RPL13 mRNA (PMID 36331819)
- [perfluorooctane sulfonic acid co-treated with Pectins] results in increased expression of RPL14 mRNA (PMID 36331819)
- [perfluorooctane sulfonic acid co-treated with Pectins] results in increased expression of RPL15 mRNA (PMID 36331819)
- [perfluorooctane sulfonic acid co-treated with Pectins] results in increased expression of RPL17 mRNA (PMID 36331819)
- [perfluorooctane sulfonic acid co-treated with Pectins] results in increased expression of RPL18A mRNA (PMID 36331819)
- [perfluorooctane sulfonic acid co-treated with Pectins] results in increased expression of RPL19 mRNA (PMID 36331819)
- [perfluorooctane sulfonic acid co-treated with Pectins] results in increased expression of RPL19-PS11 mRNA (PMID 36331819)
- [perfluorooctane sulfonic acid co-treated with Pectins] results in increased expression of RPL22 mRNA (PMID 36331819)
- [perfluorooctane sulfonic acid co-treated with Pectins] results in increased expression of RPL23A mRNA (PMID 36331819)
- [perfluorooctane sulfonic acid co-treated with Pectins] results in increased expression of RPL26 mRNA (PMID 36331819)
- [perfluorooctane sulfonic acid co-treated with Pectins] results in increased expression of RPL27 mRNA (PMID 36331819)
- [perfluorooctane sulfonic acid co-treated with Pectins] results in increased expression of RPL28 mRNA (PMID 36331819)
- [perfluorooctane sulfonic acid co-treated with Pectins] results in increased expression of RPL31 mRNA (PMID 36331819)
- [perfluorooctane sulfonic acid co-treated with Pectins] results in increased expression of RPL31-PS8 mRNA (PMID 36331819)
- [perfluorooctane sulfonic acid co-treated with Pectins] results in increased expression of RPL32 mRNA (PMID 36331819)
- [perfluorooctane sulfonic acid co-treated with Pectins] results in increased expression of RPL35 mRNA (PMID 36331819)
- [perfluorooctane sulfonic acid co-treated with Pectins] results in increased expression of RPL36 mRNA (PMID 36331819)
- [perfluorooctane sulfonic acid co-treated with Pectins] results in increased expression of RPL36A mRNA (PMID 36331819)
- [perfluorooctane sulfonic acid co-treated with Pectins] results in increased expression of RPLP1 mRNA (PMID 36331819)
- [perfluorooctane sulfonic acid co-treated with Pectins] results in increased expression of RPLP2 mRNA (PMID 36331819)
- [perfluorooctane sulfonic acid co-treated with Pectins] results in decreased expression of RPN1 mRNA (PMID 36331819)
- [perfluorooctane sulfonic acid co-treated with Pectins] results in increased expression of RPP38 mRNA (PMID 36331819)
- [perfluorooctane sulfonic acid co-treated with Pectins] results in increased expression of RPS11 mRNA (PMID 36331819)
- [perfluorooctane sulfonic acid co-treated with Pectins] results in increased expression of RPS12 mRNA (PMID 36331819)
- [perfluorooctane sulfonic acid co-treated with Pectins] results in increased expression of RPS13 mRNA (PMID 36331819)
- [perfluorooctane sulfonic acid co-treated with Pectins] results in increased expression of RPS14 mRNA (PMID 36331819)
- [perfluorooctane sulfonic acid co-treated with Pectins] results in increased expression of RPS15 mRNA (PMID 36331819)
- [perfluorooctane sulfonic acid co-treated with Pectins] results in increased expression of RPS16-PS2 mRNA (PMID 36331819)
- [perfluorooctane sulfonic acid co-treated with Pectins] results in increased expression of RPS17 mRNA (PMID 36331819)
- [perfluorooctane sulfonic acid co-treated with Pectins] results in increased expression of RPS18 mRNA (PMID 36331819)
- [perfluorooctane sulfonic acid co-treated with Pectins] results in increased expression of RPS18-PS3 mRNA (PMID 36331819)
- [perfluorooctane sulfonic acid co-treated with Pectins] results in increased expression of RPS19 mRNA (PMID 36331819)
- [perfluorooctane sulfonic acid co-treated with Pectins] results in increased expression of RPS20 mRNA (PMID 36331819)
- [perfluorooctane sulfonic acid co-treated with Pectins] results in increased expression of RPS24 mRNA (PMID 36331819)
- [perfluorooctane sulfonic acid co-treated with Pectins] results in increased expression of RPS25 mRNA (PMID 36331819)
- [perfluorooctane sulfonic acid co-treated with Pectins] results in increased expression of RPS26 mRNA (PMID 36331819)
- [perfluorooctane sulfonic acid co-treated with Pectins] results in increased expression of RPS27A mRNA (PMID 36331819)
- [perfluorooctane sulfonic acid co-treated with Pectins] results in increased expression of RPS27L mRNA (PMID 36331819)
- [perfluorooctane sulfonic acid co-treated with Pectins] results in increased expression of RPS5 mRNA (PMID 36331819)
- [perfluorooctane sulfonic acid co-treated with Pectins] results in increased expression of RPS7 mRNA (PMID 36331819)
- [perfluorooctane sulfonic acid co-treated with Pectins] results in increased expression of RPS9 mRNA (PMID 36331819)
- [perfluorooctane sulfonic acid co-treated with Pectins] results in increased expression of RPSA mRNA (PMID 36331819)
- [perfluorooctane sulfonic acid co-treated with Pectins] results in increased expression of RRAS mRNA (PMID 36331819)
- [perfluorooctane sulfonic acid co-treated with Pectins] results in decreased expression of RRBP1 mRNA (PMID 36331819)
- [perfluorooctane sulfonic acid co-treated with Pectins] results in increased expression of RRM2B mRNA (PMID 36331819)
- [perfluorooctane sulfonic acid co-treated with Pectins] results in decreased expression of RSAD2 mRNA (PMID 36331819)
- [perfluorooctane sulfonic acid co-treated with Pectins] results in increased expression of RSL1D1 mRNA (PMID 36331819)
- [perfluorooctane sulfonic acid co-treated with Pectins] results in decreased expression of RSRC2 mRNA (PMID 36331819)
- [perfluorooctane sulfonic acid co-treated with Pectins] results in decreased expression of RTCB mRNA (PMID 36331819)
- [perfluorooctane sulfonic acid co-treated with Pectins] results in increased expression of RTN4 mRNA (PMID 36331819)
- [perfluorooctane sulfonic acid co-treated with Pectins] results in decreased expression of RTP4 mRNA (PMID 36331819)
- [perfluorooctane sulfonic acid co-treated with Pectins] results in increased expression of RUNDC3B mRNA (PMID 36331819)
- [perfluorooctane sulfonic acid co-treated with Pectins] results in increased expression of RUSC1 mRNA (PMID 36331819)
- [perfluorooctane sulfonic acid co-treated with Pectins] results in decreased expression of RUSC2 mRNA (PMID 36331819)
- [perfluorooctane sulfonic acid co-treated with Pectins] results in decreased expression of RXRA mRNA (PMID 36331819)
- [perfluorooctane sulfonic acid co-treated with Pectins] results in decreased expression of RYBP mRNA (PMID 36331819)
- [perfluorooctane sulfonic acid co-treated with Pectins] results in increased expression of S100A10 mRNA (PMID 36331819)
- [perfluorooctane sulfonic acid co-treated with Pectins] results in increased expression of S100A11 mRNA (PMID 36331819)
- [perfluorooctane sulfonic acid co-treated with Pectins] results in increased expression of S100A8 mRNA (PMID 36331819)
- [perfluorooctane sulfonic acid co-treated with Pectins] results in increased expression of S100A9 mRNA (PMID 36331819)
- [perfluorooctane sulfonic acid co-treated with Pectins] results in decreased expression of S100PBP mRNA (PMID 36331819)
- [perfluorooctane sulfonic acid co-treated with Pectins] results in decreased expression of S1PR1 mRNA (PMID 36331819)
- [perfluorooctane sulfonic acid co-treated with Pectins] results in decreased expression of SAA3 mRNA (PMID 36331819)
- [perfluorooctane sulfonic acid co-treated with Pectins] results in increased expression of SACS mRNA (PMID 36331819)
- [perfluorooctane sulfonic acid co-treated with Pectins] results in decreased expression of SAFB mRNA (PMID 36331819)
- [perfluorooctane sulfonic acid co-treated with Pectins] results in decreased expression of SALL1 mRNA (PMID 36331819)
- [perfluorooctane sulfonic acid co-treated with Pectins] results in increased expression of SAMD1 mRNA (PMID 36331819)
- [perfluorooctane sulfonic acid co-treated with Pectins] results in decreased expression of SAMHD1 mRNA (PMID 36331819)
- [perfluorooctane sulfonic acid co-treated with Pectins] results in increased expression of SAR1B mRNA (PMID 36331819)
- [perfluorooctane sulfonic acid co-treated with Pectins] results in decreased expression of SARDH mRNA (PMID 36331819)
- [perfluorooctane sulfonic acid co-treated with Pectins] results in decreased expression of SART3 mRNA (PMID 36331819)
- [perfluorooctane sulfonic acid co-treated with Pectins] results in decreased expression of SASS6 mRNA (PMID 36331819)
- [perfluorooctane sulfonic acid co-treated with Pectins] results in increased expression of SAT1 mRNA (PMID 36331819)
- [perfluorooctane sulfonic acid co-treated with Pectins] results in increased expression of SBDS mRNA (PMID 36331819)
- [perfluorooctane sulfonic acid co-treated with Pectins] results in increased expression of SBK1 mRNA (PMID 36331819)
- [perfluorooctane sulfonic acid co-treated with Pectins] results in increased expression of SCAMP5 mRNA (PMID 36331819)
- [perfluorooctane sulfonic acid co-treated with Pectins] results in decreased expression of SCAP mRNA (PMID 36331819)
- [perfluorooctane sulfonic acid co-treated with Pectins] results in decreased expression of SCARA5 mRNA (PMID 36331819)
- [perfluorooctane sulfonic acid co-treated with Pectins] results in decreased expression of SCARB1 mRNA (PMID 36331819)
- [perfluorooctane sulfonic acid co-treated with Pectins] results in decreased expression of SCARB2 mRNA (PMID 36331819)
- [perfluorooctane sulfonic acid co-treated with Pectins] results in decreased expression of SCARNA2 mRNA (PMID 36331819)
- [perfluorooctane sulfonic acid co-treated with Pectins] results in increased expression of SCD1 mRNA (PMID 36331819)
- [perfluorooctane sulfonic acid co-treated with Pectins] results in increased expression of SCD2 mRNA (PMID 36331819)
- [perfluorooctane sulfonic acid co-treated with Pectins] results in increased expression of SCN8A mRNA (PMID 36331819)
- [perfluorooctane sulfonic acid co-treated with Pectins] results in decreased expression of SCNN1A mRNA (PMID 36331819)
- [perfluorooctane sulfonic acid co-treated with Pectins] results in decreased expression of SDC2 mRNA (PMID 36331819)
- [perfluorooctane sulfonic acid co-treated with Pectins] results in decreased expression of SDC4 mRNA (PMID 36331819)
- [perfluorooctane sulfonic acid co-treated with Pectins] results in increased expression of SDCBP2 mRNA (PMID 36331819)
- [perfluorooctane sulfonic acid co-treated with Pectins] results in increased expression of SDHAF1 mRNA (PMID 36331819)
- [perfluorooctane sulfonic acid co-treated with Pectins] results in increased expression of SDHAF3 mRNA (PMID 36331819)
- [perfluorooctane sulfonic acid co-treated with Pectins] results in increased expression of SDHAF4 mRNA (PMID 36331819)
- [perfluorooctane sulfonic acid co-treated with Pectins] results in increased expression of SDHB mRNA (PMID 36331819)
- [perfluorooctane sulfonic acid co-treated with Pectins] results in decreased expression of SDR9C7 mRNA (PMID 36331819)
- [perfluorooctane sulfonic acid co-treated with Pectins] results in increased expression of SEC24A mRNA (PMID 36331819)
- [perfluorooctane sulfonic acid co-treated with Pectins] results in decreased expression of SEC63 mRNA (PMID 36331819)
- [perfluorooctane sulfonic acid co-treated with Pectins] results in decreased expression of SECISBP2 mRNA (PMID 36331819)
- [perfluorooctane sulfonic acid co-treated with Pectins] results in increased expression of SECISBP2L mRNA (PMID 36331819)
- [perfluorooctane sulfonic acid co-treated with Pectins] results in decreased expression of SEL1L mRNA (PMID 36331819)
- [perfluorooctane sulfonic acid co-treated with Pectins] results in decreased expression of SEL1L3 mRNA (PMID 36331819)
- [perfluorooctane sulfonic acid co-treated with Pectins] results in increased expression of SELENBP1 mRNA (PMID 36331819)
- [perfluorooctane sulfonic acid co-treated with Pectins] results in decreased expression of SELENBP2 mRNA (PMID 36331819)
- [perfluorooctane sulfonic acid co-treated with Pectins] results in increased expression of SERF1 mRNA (PMID 36331819)
- [perfluorooctane sulfonic acid co-treated with Pectins] results in increased expression of SERF2 mRNA (PMID 36331819)
- [perfluorooctane sulfonic acid co-treated with Pectins] results in increased expression of SERINC2 mRNA (PMID 36331819)
- [perfluorooctane sulfonic acid co-treated with Pectins] results in decreased expression of SERPINA11 mRNA (PMID 36331819)
- [perfluorooctane sulfonic acid co-treated with Pectins] results in decreased expression of SERPINA12 mRNA (PMID 36331819)
- [perfluorooctane sulfonic acid co-treated with Pectins] results in decreased expression of SERPINA1A mRNA (PMID 36331819)
- [perfluorooctane sulfonic acid co-treated with Pectins] results in decreased expression of SERPINA1C mRNA (PMID 36331819)
- [perfluorooctane sulfonic acid co-treated with Pectins] results in decreased expression of SERPINA1D mRNA (PMID 36331819)
- [perfluorooctane sulfonic acid co-treated with Pectins] results in decreased expression of SERPINA1E mRNA (PMID 36331819)
- [perfluorooctane sulfonic acid co-treated with Pectins] results in decreased expression of SERPINA3K mRNA (PMID 36331819)
- [perfluorooctane sulfonic acid co-treated with Pectins] results in decreased expression of SERPINA3N mRNA (PMID 36331819)
- [perfluorooctane sulfonic acid co-treated with Pectins] results in decreased expression of SERPINA4-PS1 mRNA (PMID 36331819)
- [perfluorooctane sulfonic acid co-treated with Pectins] results in increased expression of SERPINA7 mRNA (PMID 36331819)
- [perfluorooctane sulfonic acid co-treated with Pectins] results in decreased expression of SERPINA9 mRNA (PMID 36331819)
- [perfluorooctane sulfonic acid co-treated with Pectins] results in increased expression of SERPINB1A mRNA (PMID 36331819)
- [perfluorooctane sulfonic acid co-treated with Pectins] results in increased expression of SERPINB1C mRNA (PMID 36331819)
- [perfluorooctane sulfonic acid co-treated with Pectins] results in increased expression of SERPINB6A mRNA (PMID 36331819)
- [perfluorooctane sulfonic acid co-treated with Pectins] results in increased expression of SERPINB6B mRNA (PMID 36331819)
- [perfluorooctane sulfonic acid co-treated with Pectins] results in increased expression of SERPINE1 mRNA (PMID 36331819)
- [perfluorooctane sulfonic acid co-treated with Pectins] results in decreased expression of SERPING1 mRNA (PMID 36331819)
- [perfluorooctane sulfonic acid co-treated with Pectins] results in decreased expression of SETD1A mRNA (PMID 36331819)
- [perfluorooctane sulfonic acid co-treated with Pectins] results in decreased expression of SF1 mRNA (PMID 36331819)
- [perfluorooctane sulfonic acid co-treated with Pectins] results in decreased expression of SF3A1 mRNA (PMID 36331819)
- [perfluorooctane sulfonic acid co-treated with Pectins] results in decreased expression of SF3B2 mRNA (PMID 36331819)
- [perfluorooctane sulfonic acid co-treated with Pectins] results in decreased expression of SF3B3 mRNA (PMID 36331819)
- [perfluorooctane sulfonic acid co-treated with Pectins] results in increased expression of SFI1 mRNA (PMID 36331819)
- [perfluorooctane sulfonic acid co-treated with Pectins] results in increased expression of SFT2D1 mRNA (PMID 36331819)
- [perfluorooctane sulfonic acid co-treated with Pectins] results in decreased expression of SGF29 mRNA (PMID 36331819)
- [perfluorooctane sulfonic acid co-treated with Pectins] results in decreased expression of SGPP2 mRNA (PMID 36331819)
- [perfluorooctane sulfonic acid co-treated with Pectins] results in increased expression of SH2B3 mRNA (PMID 36331819)
- [perfluorooctane sulfonic acid co-treated with Pectins] results in increased expression of SH2D4A mRNA (PMID 36331819)
- [perfluorooctane sulfonic acid co-treated with Pectins] results in increased expression of SH3BGRL2 mRNA (PMID 36331819)
- [perfluorooctane sulfonic acid co-treated with Pectins] results in increased expression of SH3BP4 mRNA (PMID 36331819)
- [perfluorooctane sulfonic acid co-treated with Pectins] results in increased expression of SH3D21 mRNA (PMID 36331819)
- [perfluorooctane sulfonic acid co-treated with Pectins] results in increased expression of SH3GLB1 mRNA (PMID 36331819)
- [perfluorooctane sulfonic acid co-treated with Pectins] results in decreased expression of SH3PXD2A mRNA (PMID 36331819)
- [perfluorooctane sulfonic acid co-treated with Pectins] results in decreased expression of SHANK2 mRNA (PMID 36331819)
- [perfluorooctane sulfonic acid co-treated with Pectins] results in decreased expression of SHISA5 mRNA (PMID 36331819)
- [perfluorooctane sulfonic acid co-treated with Pectins] results in decreased expression of SHLD2 mRNA (PMID 36331819)
- [perfluorooctane sulfonic acid co-treated with Pectins] results in decreased expression of SHMT1 mRNA (PMID 36331819)
- [perfluorooctane sulfonic acid co-treated with Pectins] results in increased expression of SHPK mRNA (PMID 36331819)
- [perfluorooctane sulfonic acid co-treated with Pectins] results in decreased expression of SHPRH mRNA (PMID 36331819)
- [perfluorooctane sulfonic acid co-treated with Pectins] results in decreased expression of SHROOM2 mRNA (PMID 36331819)
- [perfluorooctane sulfonic acid co-treated with Pectins] results in decreased expression of SHTN1 mRNA (PMID 36331819)
- [perfluorooctane sulfonic acid co-treated with Pectins] results in increased expression of SIAE mRNA (PMID 36331819)
- [perfluorooctane sulfonic acid co-treated with Pectins] results in increased expression of SIGMAR1 mRNA (PMID 36331819)
- [perfluorooctane sulfonic acid co-treated with Pectins] results in decreased expression of SIN3A mRNA (PMID 36331819)
- [perfluorooctane sulfonic acid co-treated with Pectins] results in increased expression of SIRT4 mRNA (PMID 36331819)
- [perfluorooctane sulfonic acid co-treated with Pectins] results in increased expression of SIVA1 mRNA (PMID 36331819)
- [perfluorooctane sulfonic acid co-treated with Pectins] results in decreased expression of SKI mRNA (PMID 36331819)
- [perfluorooctane sulfonic acid co-treated with Pectins] results in decreased expression of SKIL mRNA (PMID 36331819)
- [perfluorooctane sulfonic acid co-treated with Pectins] results in decreased expression of SKIV2L mRNA (PMID 36331819)
- [perfluorooctane sulfonic acid co-treated with Pectins] results in increased expression of SKP1 mRNA (PMID 36331819)
- [perfluorooctane sulfonic acid co-treated with Pectins] results in decreased expression of SLC10A1 mRNA (PMID 36331819)
- [perfluorooctane sulfonic acid co-treated with Pectins] results in decreased expression of SLC10A5 mRNA (PMID 36331819)
- [perfluorooctane sulfonic acid co-treated with Pectins] results in increased expression of SLC16A11 mRNA (PMID 36331819)
- [perfluorooctane sulfonic acid co-treated with Pectins] results in increased expression of SLC16A12 mRNA (PMID 36331819)
- [perfluorooctane sulfonic acid co-treated with Pectins] results in decreased expression of SLC16A2 mRNA (PMID 36331819)
- [perfluorooctane sulfonic acid co-treated with Pectins] results in increased expression of SLC16A7 mRNA (PMID 36331819)
- [perfluorooctane sulfonic acid co-treated with Pectins] results in decreased expression of SLC17A2 mRNA (PMID 36331819)
- [perfluorooctane sulfonic acid co-treated with Pectins] results in increased expression of SLC18A1 mRNA (PMID 36331819)
- [perfluorooctane sulfonic acid co-treated with Pectins] results in increased expression of SLC19A1 mRNA (PMID 36331819)
- [perfluorooctane sulfonic acid co-treated with Pectins] results in decreased expression of SLC19A2 mRNA (PMID 36331819)
- [perfluorooctane sulfonic acid co-treated with Pectins] results in decreased expression of SLC1A2 mRNA (PMID 36331819)
- [perfluorooctane sulfonic acid co-treated with Pectins] results in increased expression of SLC22A15 mRNA (PMID 36331819)
- [perfluorooctane sulfonic acid co-treated with Pectins] results in increased expression of SLC22A18 mRNA (PMID 36331819)
- [perfluorooctane sulfonic acid co-treated with Pectins] results in decreased expression of SLC22A23 mRNA (PMID 36331819)
- [perfluorooctane sulfonic acid co-treated with Pectins] results in decreased expression of SLC22A7 mRNA (PMID 36331819)
- [perfluorooctane sulfonic acid co-treated with Pectins] results in increased expression of SLC25A10 mRNA (PMID 36331819)
- [perfluorooctane sulfonic acid co-treated with Pectins] results in decreased expression of SLC25A12 mRNA (PMID 36331819)
- [perfluorooctane sulfonic acid co-treated with Pectins] results in decreased expression of SLC25A14 mRNA (PMID 36331819)
- [perfluorooctane sulfonic acid co-treated with Pectins] results in decreased expression of SLC25A15 mRNA (PMID 36331819)
- [perfluorooctane sulfonic acid co-treated with Pectins] results in decreased expression of SLC25A22 mRNA (PMID 36331819)
- [perfluorooctane sulfonic acid co-treated with Pectins] results in decreased expression of SLC25A25 mRNA (PMID 36331819)
- [perfluorooctane sulfonic acid co-treated with Pectins] results in increased expression of SLC25A26 mRNA (PMID 36331819)
- [perfluorooctane sulfonic acid co-treated with Pectins] results in decreased expression of SLC25A30 mRNA (PMID 36331819)
- [perfluorooctane sulfonic acid co-treated with Pectins] results in increased expression of SLC25A37 mRNA (PMID 36331819)
- [perfluorooctane sulfonic acid co-treated with Pectins] results in increased expression of SLC25A40 mRNA (PMID 36331819)
- [perfluorooctane sulfonic acid co-treated with Pectins] results in decreased expression of SLC25A42 mRNA (PMID 36331819)
- [perfluorooctane sulfonic acid co-treated with Pectins] results in decreased expression of SLC25A44 mRNA (PMID 36331819)
- [perfluorooctane sulfonic acid co-treated with Pectins] results in decreased expression of SLC25A45 mRNA (PMID 36331819)
- [perfluorooctane sulfonic acid co-treated with Pectins] results in decreased expression of SLC25A47 mRNA (PMID 36331819)
- [perfluorooctane sulfonic acid co-treated with Pectins] results in increased expression of SLC25A5 mRNA (PMID 36331819)
- [perfluorooctane sulfonic acid co-treated with Pectins] results in decreased expression of SLC26A1 mRNA (PMID 36331819)
- [perfluorooctane sulfonic acid co-treated with Pectins] results in decreased expression of SLC26A10 mRNA (PMID 36331819)
- [perfluorooctane sulfonic acid co-treated with Pectins] results in increased expression of SLC26A2 mRNA (PMID 36331819)
- [perfluorooctane sulfonic acid co-treated with Pectins] results in increased expression of SLC27A1 mRNA (PMID 36331819)
- [perfluorooctane sulfonic acid co-treated with Pectins] results in increased expression of SLC28A1 mRNA (PMID 36331819)
- [perfluorooctane sulfonic acid co-treated with Pectins] results in increased expression of SLC2A13 mRNA (PMID 36331819)
- [perfluorooctane sulfonic acid co-treated with Pectins] results in decreased expression of SLC2A8 mRNA (PMID 36331819)
